terrequinone A biosynthesis

Organisms with evidence: Saccharomyces cerevisiae, Aspergillus nidulans
Source: MetaCyc
The source copy stores no step order; order and directions below are inferred from shared metabolites.

Steps:
1. L-tryptophan + 3-phenyl-2-oxopropanoate <=> (indol-3-yl)pyruvate + L-phenylalanine (EC 2.6.1.28; 2.6.1.28-RXN)
   enzyme: L-tryptophan:phenylpyruvate aminotransferase [Saccharomyces cerevisiae], encoded by ARO9 (YHR137W)
   enzyme: L-tryptophan:phenylpyruvate aminotransferase [Emericella nidulans], encoded by tdiD (AN8516)
2. 2 (indol-3-yl)pyruvate + 2 ATP => didemethylasterriquinone D + 2 AMP + 2 diphosphate (RXN-15608)
   enzyme: didemethylasterriquinone D synthetase [Emericella nidulans], encoded by tdiA (AN8513)
3. didemethylasterriquinone D + 2 NADH => hydrodidemethylasterriquinone D + 2 NAD+ (EC 1.1.1.-; RXN-15611)
   enzyme: didemethylasterriquinone D reductase [Emericella nidulans], encoded by tdiC (AN8515)
4. hydrodidemethylasterriquinone D + prenyl diphosphate + 2 H+ + an oxidized unknown electron carrier => ochrindole D + diphosphate + H2O + a reduced unknown electron carrier (EC 2.5.1.-; RXN-15622)
   enzyme: hydrodidemethylasterriquinone D prenyltransferase [Emericella nidulans], encoded by tdiB (AN8514)
5. ochrindole D + prenyl diphosphate => terrequinone A + diphosphate (EC 2.5.1.-; RXN-15621)
   enzyme: ochrindole D prenyltransferase [Emericella nidulans], encoded by tdiB (AN8514)
6. didemethylasterriquinone D + prenyl diphosphate => asterriquinone C1 + diphosphate (EC 2.5.1.-; RXN-15609)
   enzyme: didemethylasteriquinone D prenyltransferase [Emericella nidulans], encoded by tdiB (AN8514); inhibited by Zn2+
   follows step 2
7. asterriquinone C1 => terrequinone A (RXN-15610)
   no enzyme is linked to this step in the database

Genes (5): ARO9, tdiD, tdiA, tdiC, tdiB

Identifier: PWY-7520
Pathway class: Indole Alkaloid Biosynthesis; Quinone Secondary Metabolite Biosynthesis
Expected taxonomic range: Ascomycota; Fungi
